MNXR175237: long-chain-fatty-acid:protein ligase (AMP-forming)

Reaction: diphosphate (MNXM11) + Acyl-protein-thioesters (MNXM491066) + AMP (MNXM728294) = ATP (MNXM3) + Carboxylates (MNXM496984) + General-Protein-Substrates (MNXM733325)
Not balanced or not checked.
Compounds:
- diphosphate (MNXM11; chebi:33019), HO7P2, charge -3, SMILES [H]OP(=O)([O-])OP(=O)([O-])[O-]
- Acyl-protein-thioesters (MNXM491066; seedM:cpd22309), C15H25N3O9PS*3, charge 0, SMILES [*][NH2+][C@@H](COP(=O)([O-])OCC(C)(C)[C@@H](O)C(=O)NCCC(=O)NCCSC([*])=O)C([*])=O
- AMP (MNXM728294; chebi:456215), C10H12N5O7P, charge -2, SMILES NC1=NC=NC2=C1N=CN2[C@@H]1O[C@H](COP(=O)([O-])[O-])[C@@H](O)[C@H]1O
- ATP (MNXM3; chebi:30616), C10H12N5O13P3, charge -4, SMILES NC1=NC=NC2=C1N=CN2[C@@H]1O[C@H](COP(=O)([O-])OP(=O)([O-])OP(=O)([O-])[O-])[C@@H](O)[C@H]1O
- Carboxylates (MNXM496984; seedM:cpd26675), CHO2*, charge 0, SMILES [*]C(=O)O[H]
- General-Protein-Substrates (MNXM733325; seedM:cpd27149), C4H5N2O3*4, charge 1, SMILES [*][NH2+][C@@H]([*])C(=O)N[C@@H]([*])C(=O)O[*]
EC numbers: 6.2.1.19 (long-chain-fatty-acid--protein ligase)

The same reaction in each source database:
- ModelSEED rxn18998 (long-chain-fatty-acid:protein ligase (AMP-forming); 6.2.1.19-RXN.c; acyl-protein synthetase; long-chain-fatty-acid-luciferin-component ligase): ATP + Carboxylates + General-Protein-Substrates = PPi + AMP + Acyl-protein-thioesters
